A drug

Properties:
Formula: C19H23N3O. C7H6O3
Exact mass: 447.2158
Mol weight: 447.53

Efficacy:
Analgesic, Anti-inflammatory, Antipyretic, COX inhibitor

Targets:
PTGS1 (COX1)
PTGS2 (COX2)
ALOX5

Pathways of the targets:
Arachidonic acid metabolism (hsa00590)

Class:
Anti-inflammatory
DG01504  Nonsteroidal anti-inflammatory drug (NSAID)

The drug described above: Benzydamine salicylate
KEGG drug D07517
Also called: Fulgium (TN)

Classification:
Anatomical Therapeutic Chemical (ATC) classification > A ALIMENTARY TRACT AND METABOLISM > A01 STOMATOLOGICAL PREPARATIONS > A01A STOMATOLOGICAL PREPARATIONS > A01AD Other agents for local oral treatment > A01AD02 Benzydamine
Anatomical Therapeutic Chemical (ATC) classification > G GENITO URINARY SYSTEM AND SEX HORMONES > G02 OTHER GYNECOLOGICALS > G02C OTHER GYNECOLOGICALS > G02CC Antiinflammatory products for vaginal administration > G02CC03 Benzydamine
Anatomical Therapeutic Chemical (ATC) classification > M MUSCULO-SKELETAL SYSTEM > M01 ANTIINFLAMMATORY AND ANTIRHEUMATIC PRODUCTS > M01A ANTIINFLAMMATORY AND ANTIRHEUMATIC PRODUCTS, NON-STEROIDS > M01AX Other antiinflammatory and antirheumatic agents, non-steroids > M01AX07 Benzydamine
Anatomical Therapeutic Chemical (ATC) classification > M MUSCULO-SKELETAL SYSTEM > M02 TOPICAL PRODUCTS FOR JOINT AND MUSCULAR PAIN > M02A TOPICAL PRODUCTS FOR JOINT AND MUSCULAR PAIN > M02AA Antiinflammatory preparations, non-steroids for topical use > M02AA05 Benzydamine
Anatomical Therapeutic Chemical (ATC) classification > R RESPIRATORY SYSTEM > R02 THROAT PREPARATIONS > R02A THROAT PREPARATIONS > R02AX Other throat preparations > R02AX03 Benzydamine
Drug groups > Anti-inflammatory > DG01504  Nonsteroidal anti-inflammatory drug (NSAID) > DG00014  Benzydamine
Target-based classification of drugs > Enzymes > Oxidoreductases (EC1) > Dioxygenases > ALOX5
Target-based classification of drugs > Enzymes > Oxidoreductases (EC1) > Prostaglandin synthase > PTGS1 (COX1)
Target-based classification of drugs > Enzymes > Oxidoreductases (EC1) > Prostaglandin synthase > PTGS2 (COX2)

Comment:
Benzimidazole derivative
Nonsteroidal anti-inflammatory drug (NSAID)
ATC code: A01AD02 G02CC03 M01AX07 M02AA05 R02AX03
Chemical structure group: DG00014

Cross-references:
CAS: 59831-61-7
PubChem: 51091840
LigandBox: D07517
J-GLOBAL: J300.642E
